Pathway figure: RAS/MAPK pathway downstream signaling and therapeutic targets
Paper: Selective KRAS G12C inhibitors in non-small cell lung cancer: chemistry, concurrent pathway alterations, and clinical outcomes. Gabriela Palma, et al. NPJ Precis Oncol. 2021;5:98. PMC8630042, F1
Candidate Homo sapiens genes, from OCR of the figure and alias matching: RHEB, NF1, RRAS, MTOR

Caption: RAS/MAPK pathway noting therapeutic targets and some associated therapies currently being evaluated.
